2-(alpha-D-mannosyl)-D-glycerate biosynthesis in Aeropyrum pernix (strain ATCC 700893 / DSM 11879 / JCM 9820 / NBRC 100138 / K1)

Class: Carbohydrate biosynthesis

Sub-pathway: 2-(alpha-D-mannosyl)-D-glycerate from GDP-alpha-D-mannose (MPG route)
Step 1 of 2: Mannosyl-3-phosphoglycerate synthase, gene mngA (APE_0889.1), UniProt Q9YDM5, EC 2.4.1.217
  (2R)-3-phosphoglycerate + GDP-alpha-D-mannose = 2-O-(alpha-D-mannosyl)-3-phosphoglycerate + GDP + H(+) [RHEA:13537]
  Location: Cytoplasm
  Function: Transfers a mannosyl group from GDP-mannose to phosphoglycerate to form mannosyl-3-phosphoglycerate (MPG).
Step 2 of 2: Mannosyl-3-phosphoglycerate phosphatase, gene mngB (APE_0887.1), UniProt Q9YDM7, EC 3.1.3.70
  2-O-(alpha-D-mannosyl)-3-phosphoglycerate + H2O = (2R)-2-O-(alpha-D-mannosyl)-glycerate + phosphate [RHEA:19309]
  Cofactors: Mg(2+)
  Location: Cytoplasm
  Function: Hydrolyzes mannosyl-3-phosphoglycerate (MPG) to form the osmolyte mannosylglycerate (MG).
  Evidence for the pathway: by sequence model
